Ortholog: zinc finger CCHC domain-containing protein 9
KEGG ortholog K17578
Symbol: ZCCHC9

Functional classification:
  KEGG Orthology (KO) > Brite Hierarchies > Protein families: metabolism > Protein phosphatases and associated proteins
  Protein phosphatases and associated proteins > Protein serine/threonine phosphatases > Phosphoprotein phosphatases (PPPs) > Protein phosphatase-1 > PP1-interacting proteins (PIPs)

Genes in model organisms:
  Homo sapiens (human): ZCCHC9
  Mus musculus (house mouse): Zcchc9
  Rattus norvegicus (rat): Zcchc9
  Danio rerio (zebrafish): zcchc9
  Schizosaccharomyces pombe (fission yeast): SPOM_SPAC683.02C

References:
  Hendrickx A et al. Docking motif-guided mapping of the interactome of protein phosphatase-1. Chem Biol 16:365-71 (2009) PMID:19389623
